3,3'-diiodo-L-thyronine(out) + an aromatic L-alpha-amino acid(in) = 3,3'-diiodo-L-thyronine(in) + an aromatic L-alpha-amino acid(out)
Rhea reaction RHEA:71427

Left side:
- 3,3'-diiodo-L-thyronine [3,3'-diiodo-L-thyronine zwitterion] (outside): CHEBI:176514; formula C15H13I2NO4, charge 0; SMILES [NH3+][C@@H](Cc1ccc(Oc2ccc(O)c(I)c2)c(I)c1)C(=O)[O-]
- an aromatic L-alpha-amino acid [aromatic L-α-amino acid zwitterion] (inside): CHEBI:84824; formula C2H4NO2R, charge 0; SMILES *[C@H]([NH3+])C(=O)[O-]
Right side:
- 3,3'-diiodo-L-thyronine [3,3'-diiodo-L-thyronine zwitterion] (inside): CHEBI:176514; formula C15H13I2NO4, charge 0; SMILES [NH3+][C@@H](Cc1ccc(Oc2ccc(O)c(I)c2)c(I)c1)C(=O)[O-]
- an aromatic L-alpha-amino acid [aromatic L-α-amino acid zwitterion] (outside): CHEBI:84824; formula C2H4NO2R, charge 0; SMILES *[C@H]([NH3+])C(=O)[O-]
Reaction SMILES (left to right): [NH3+][C@@H](CC1=CC=C(OC2=CC(I)=C(O)C=C2)C(I)=C1)C(=O)[O-].*[C@H]([NH3+])C(=O)[O-]>>[NH3+][C@@H](CC1=CC=C(OC2=CC(I)=C(O)C=C2)C(I)=C1)C(=O)[O-].*[C@H]([NH3+])C(=O)[O-]
Status: approved, transport across a membrane, chemically balanced.

Enzymes curated in Swiss-Prot (4 proteins, 4 organisms):
- Homo sapiens (Human): SLC7A5, Large neutral amino acids transporter small subunit 1 (Q01650; experimental; PMID:11564694)
- Mus musculus (Mouse): Slc7a5, Large neutral amino acids transporter small subunit 1 (Q9Z127; by similarity)
- Oryctolagus cuniculus (Rabbit): SLC7A5, Large neutral amino acids transporter small subunit 1 (Q7YQK4; by similarity)
- Rattus norvegicus (Rat): Slc7a5, Large neutral amino acids transporter small subunit 1 (Q63016; by similarity)

Literature: PMID:11564694
